SOX9
Organism: Homo sapiens
Identifier: P48436
Protein name: Transcription factor SOX-9

Regulation collected from pathway and interaction resources:
ROCK1 (Rho-associated protein kinase 1) activates SOX9 [PhosphoSite, REACH, SIGNOR, Sparser, iPTMnet, phosphoELM; PMID 11120880, 20039424, 21818404, 32277958, 27128146]
PRKACA (cAMP-dependent protein kinase catalytic subunit alpha) activates SOX9 [KEGG, Kinexus, PhosphoSite, SIGNOR, iPTMnet, phosphoELM; PMID 10805756, 19470758, 27929080, 15889150]
GSK3B (Glycogen synthase kinase-3 beta) inhibits SOX9 [PhosphoSite, RLIMS-P, SIGNOR; PMID 27566146, 27625374]
ADCK5 (Uncharacterized aarF domain-containing protein kinase 5) activates SOX9 [PhosphoSite, SIGNOR; PMID 32277958]
CDKL5 (Cyclin-dependent kinase-like 5) inhibits SOX9 [REACH, SIGNOR, Sparser; PMID 32317630]
PIAS1 (E3 SUMO-protein ligase PIAS1) activates SOX9 [SPIKE; PMID 16554309]
PRKG2 (cGMP-dependent protein kinase 2) inhibits SOX9 [SIGNOR, iPTMnet; PMID 19543319]
SMAD3 (SMAD family member 3) activates SOX9 [NetPath, SPIKE, Wang; PMID 15623506]
UBE3A (Ubiquitin-protein ligase E3A) inhibits SOX9 [SIGNOR; PMID 24155239]
WNT1 (Proto-oncogene Wnt-1) activates SOX9 [SPIKE; PMID 18495817]
Signalling regulators without a cited paper, each activates SOX9: AKT1 [PhosphoNetworks, Wang]; PTGDS [Wang]
Signalling regulators without a cited paper, each acts on SOX9: MAPK14 [PhosphoSite]; PRKX, PRKY [PhosphoSite, phosphoELM]
Signalling regulators without a cited paper, each inhibits SOX9: SOX3 [Wang]
SRY (Sex-determining region Y protein) induces transcription of SOX9 [ExTRI, GEREDB, NTNU.Curated, TRRUST, DoRothEA confidence D; PMID 11980203, 12606390, 15680367, 16185683, 18454134, 18823970, 19269320, 19513096, 19616114, 19753101, 21408189, 21412441, 22215485, 22613723]
KLF5 (Krueppel-like factor 5) represses transcription of SOX9 [ExTRI, NTNU.Curated; PMID 23266329, 24440658]
NFKB1 complex induces transcription of SOX9 [ExTRI, NTNU.Curated; PMID 19254740, 23592398]
NFKB1+NFKB2 complex induces transcription of SOX9 [ExTRI, NTNU.Curated; PMID 19254740, 23592398]
NFKB1+REL complex induces transcription of SOX9 [ExTRI, NTNU.Curated; PMID 19254740, 23592398]
NFKB1+RELA complex induces transcription of SOX9 [ExTRI, NTNU.Curated; PMID 19254740, 23592398]
NFKB1+RELB complex induces transcription of SOX9 [ExTRI, NTNU.Curated; PMID 19254740, 23592398]
NFKB2 complex induces transcription of SOX9 [ExTRI, NTNU.Curated; PMID 19254740, 23592398]
NFKB2+REL complex induces transcription of SOX9 [ExTRI, NTNU.Curated; PMID 19254740, 23592398]
NFKB2+RELA complex induces transcription of SOX9 [ExTRI, NTNU.Curated; PMID 19254740, 23592398]
NFKB2+RELB complex induces transcription of SOX9 [ExTRI, NTNU.Curated; PMID 19254740, 23592398]
NR5A1 (Steroidogenic factor 1) induces transcription of SOX9 [ExTRI, Pavlidis2021; PMID 18454134, 21412441]
REL complex induces transcription of SOX9 [ExTRI, NTNU.Curated; PMID 19254740, 23592398]
RELA complex induces transcription of SOX9 [ExTRI, NTNU.Curated; PMID 19254740, 23592398]
RELA (Transcription factor p65) induces transcription of SOX9 [ExTRI, NTNU.Curated; PMID 19254740, 23592398]
RELA+RELB complex induces transcription of SOX9 [ExTRI, NTNU.Curated; PMID 19254740, 23592398]
RELB complex induces transcription of SOX9 [ExTRI, NTNU.Curated; PMID 19254740, 23592398]
REL+RELA complex induces transcription of SOX9 [ExTRI, NTNU.Curated; PMID 19254740, 23592398]
REL+RELB complex induces transcription of SOX9 [ExTRI, NTNU.Curated; PMID 19254740, 23592398]
SNAI2 (Zinc finger protein SNAI2) represses transcription of SOX9 [ExTRI, NTNU.Curated, Pavlidis2021; PMID 19756381, 21645238]
SOX9 (Transcription factor SOX-9) induces transcription of SOX9 [ExTRI, NTNU.Curated; PMID 11606049, 21412441]
TFAP2A (Transcription factor AP-2-alpha) induces transcription of SOX9 [GEREDB, NTNU.Curated; PMID 12511599, 14969394]
AR (Androgen receptor) regulates transcription of SOX9 [HTRIdb; PMID 20610535]
ATF2 (Cyclic AMP-dependent transcription factor ATF-2) induces transcription of SOX9 [ExTRI, NTNU.Curated; PMID 24144697]
CEBPZ (CCAAT/enhancer-binding protein zeta) induces transcription of SOX9 [DoRothEA-A, HTRI, HTRIdb, NTNU.Curated, TRRUST, DoRothEA confidence A; PMID 15908194]
CREB1 (Cyclic AMP-responsive element-binding protein 1) induces transcription of SOX9 [ExTRI, NTNU.Curated, Pavlidis2021, ReMap, TRRUST, DoRothEA confidence B; PMID 17289023]
ESR1 (Estrogen receptor) regulates transcription of SOX9 [HTRIdb, PAZAR, ReMap, DoRothEA confidence B; PMID 18414489]
ETV2 (ETS translocation variant 2) induces transcription of SOX9 [ExTRI, NTNU.Curated; PMID 22613723]
FOXL2 (Forkhead box protein L2) represses transcription of SOX9 [ExTRI, NTNU.Curated; PMID 20005806]
GLI1 (Transcription activator GLI1) induces transcription of SOX9 [Pavlidis2021, TRRUST, DoRothEA confidence D; PMID 17409199]
NFIX (Nuclear factor 1 X-type) represses transcription of SOX9 [Pavlidis2021; PMID 23042739]
NOTCH1 (Neurogenic locus notch homolog protein 1) induces transcription of SOX9 [GOA; PMID 22110751]
OSR1 (Protein odd-skipped-related 1) represses transcription of SOX9 [ExTRI, NTNU.Curated; PMID 24167250]
PRRX1 (Paired mesoderm homeobox protein 1) induces transcription of SOX9 [ExTRI, NTNU.Curated; PMID 23355395]
RBPJ (Recombining binding protein suppressor of hairless) represses transcription of SOX9 [ExTRI, NTNU.Curated; PMID 22991339]
SF1 (Splicing factor 1) induces transcription of SOX9 [TRRUST; PMID 21412441]
SP1 (Transcription factor Sp1) induces transcription of SOX9 [ExTRI, NTNU.Curated, Pavlidis2021, TRRUST, DoRothEA confidence D; PMID 17289023]
TCF4 (Transcription factor 4) induces transcription of SOX9 [GEREDB, SIGNOR; PMID 15240568]
TRPS1 (Zinc finger transcription factor Trps1) represses transcription of SOX9 [ExTRI, NTNU.Curated; PMID 23133399]
WWTR1 (WW domain-containing transcription regulator protein 1) represses transcription of SOX9 [Pavlidis2021; PMID 29511023]
YAP1 (Transcriptional coactivator YAP1) represses transcription of SOX9 [Pavlidis2021; PMID 29511023]
ZBTB16 (Zinc finger and BTB domain-containing protein 16) induces transcription of SOX9 [TRRUST, DoRothEA confidence D; PMID 21547890]
hsa-miR-145 targets the mRNA of SOX9 [miRTarBase, ncRDeathDB; PMID 23814265, 25145279, 33734580, 25633044]
hsa-miR-101-3p targets the mRNA of SOX9 [miRTarBase; PMID 23178713, 28147312]
hsa-miR-145-3p targets the mRNA of SOX9 [miRTarBase, ncRDeathDB; PMID 31602220, 25633044]
hsa-miR-1-3p targets the mRNA of SOX9 [miRTarBase; PMID 23352489]
hsa-miR-124-3p targets the mRNA of SOX9 [miRTarBase; PMID 32979863]
hsa-miR-1247 targets the mRNA of SOX9 [miRTarBase; PMID 24014021]
hsa-miR-134-3p targets the mRNA of SOX9 [miRTarBase; PMID 35779228]
hsa-miR-139 targets the mRNA of SOX9 [miRTarBase; PMID 32343928]
hsa-miR-140 targets the mRNA of SOX9 [miRTarBase; PMID 23752191]
hsa-miR-215-5p targets the mRNA of SOX9 [miRTarBase; PMID 31538724]
hsa-miR-302a-5p targets the mRNA of SOX9 [miRTarBase; PMID 36724256]
hsa-miR-30a-3p targets the mRNA of SOX9 [miRTarBase; PMID 31807153]
hsa-miR-30d-3p targets the mRNA of SOX9 [miRTarBase; PMID 32488851]
hsa-miR-431-5p targets the mRNA of SOX9 [miRTarBase; PMID 34132375]
hsa-miR-432 targets the mRNA of SOX9 [miRTarBase; PMID 37555796]
hsa-miR-495-3p targets the mRNA of SOX9 [miRTarBase; PMID 24654627]
hsa-miR-520f-3p targets the mRNA of SOX9 [miRTarBase; PMID 32277152]
hsa-miR-583 targets the mRNA of SOX9 [miRTarBase; PMID 33437631]
hsa-miR-9-3p targets the mRNA of SOX9 [miRTarBase; PMID 32979863]
Phosphorylation at Ser64 by PRKACA [PhosphoSite, SIGNOR, phosphoELM; PMID 15889150]; PRKX [PhosphoSite, phosphoELM]; PRKY [PhosphoSite, phosphoELM]
Phosphorylation at Ser181 by ROCK1 [PhosphoSite, REACH, SIGNOR, Sparser, phosphoELM; PMID 20039424, 27128146]; PRKACA [KEA, PhosphoSite, SIGNOR, phosphoELM; PMID 15889150]; ADCK5 [PhosphoSite, SIGNOR; PMID 32277958]; PRKX [PhosphoSite, phosphoELM]; PRKY [PhosphoSite, phosphoELM]
Phosphorylation at Ser199 by CDKL5 [REACH, SIGNOR, Sparser; PMID 32317630]
Phosphorylation at Ser211 by MAPK14 [PhosphoSite]
Phosphorylation at Thr236 by GSK3B [PhosphoSite, RLIMS-P, SIGNOR; PMID 27566146]
Binding partners, no direction known: CREBBP [HPRD, SPIKE; PMID 12732631]; EP300 [BioGRID, HPRD; PMID 12732631]; HSPA1A [HPRD, SPIKE; PMID 11356186, 16713569]; MAF [HPRD, Lit-BM-17, SPIKE; PMID 12381733]; MED12 [HPRD, Lit-BM-17, SPIKE; PMID 12136106]; MIF [KEGG]; NR5A1 [HPRD, Lit-BM-17, SPIKE; PMID 9774680]; SPEN [HPRD, SPIKE; PMID 11331609, 16713569]; TRAF2 [HPRD, SPIKE; PMID 12136106, 16713569]

Intercellular roles and location: intracellular
NetPath pathways: Transforming growth factor beta (TGF-beta) receptor